Pathway figure: Synergistic combinations of signaling pathway inhibitors: Mechanisms for improved cancer therapy
Paper: Synergistic combinations of signaling pathway inhibitors: Mechanisms for improved cancer therapy. Paul Dent, et al. Drug Resist Updat. ;12(3):65-73. PMC2696566, F2
Automatic matches of the figure's words to Homo sapiens gene names (unchecked): PARP1, ATR, ATM, CDC25C

Caption: Kinase inhibitors that modulate the cell cycle have frequently been combined with toxic drugs and/or radiation which cause DNA damage. This will lead to inappropriate cell cycle progression with damage DNA and result in tumor cell death. Inhibition of PARP1 ADP ribosylation activity suppresses the ability of DNA damage to activate ATM/ATR as well as increase DNA repair processes.
